Reaction: 2-keto-4-pentenoate + CO2 + H(+) = 2-oxohex-3-enedioic acid
Mass and charge balanced.
Compounds:
- 2-keto-4-pentenoate (MNXM1364413; seedM:cpd27712), C5H5O3, charge -1, SMILES C=CCC(=O)C(=O)[O-]
- CO2 (MNXM13; chebi:16526), CO2, charge 0, SMILES O=C=O
- H(+) (MNXM1; mnx:PROTON), H, charge 1, SMILES [H+]
- 2-oxohex-3-enedioic acid (MNXM1371232; chebi:64927), C6H6O5, charge 0, SMILES O=C(O)CC=CC(=O)C(=O)O

The same reaction in each source database:
- ModelSEED: H+ + (2Z)-5-oxohex-2-enedioate = CO2 + 2-keto-4-pentenoate

Names: 4-oxalocrotonate carboxy-lyase; (2Z)-5-oxohex-2-enedioate carboxy-lyase (2-oxopent-4-enoate-forming); 4-oxalocrotonate decarboxylase; 4.1.1.77-RXN.c; 2-oxo-3-hexenedioate decarboxylase
EC numbers: 4.1.1.77 (2-oxo-3-hexenedioate decarboxylase)
Source identifiers: ModelSEED rxn18926
MetaNetX MNXR175209
